NLRP12
Organism: Homo sapiens

Complexes listed under this subunit:
1. NLRP12 x2 [PDB; PDB:5h7n, PDB:4xhs]